Organism: Homo sapiens
Location: Cell membrane; Endoplasmic reticulum membrane; Single-pass type I membrane protein; Single-pass type I membrane protein
General function: Cell cycle control, cell division, chromosome partitioning
Specific function: Plays a role in mediating Ca(2+) influx following depletion of intracellular Ca(2+) stores. Acts as Ca(2+) sensor in the endoplasmic reticulum via its EF-hand domain. Upon Ca(2+) depletion, translocates from the endoplasmic reticulum to the plasma membrane where it activates the Ca(2+) release-activated Ca(2+) (CRAC) channel subunit, TMEM142A/ORAI1
Domains: SAM_2 (PF07647)

## Associated metabolites
Calcium

## References
PMID 19159218, PMID 15489334, PMID 18669648, PMID 19690332, PMID 17081983, PMID 17924679, PMID 18187866, PMID 18088087, PMID 19413330, PMID 12754519, PMID 16263699, PMID 19367720, PMID 8921403, PMID 9377559, PMID 11004585, PMID 11463338, PMID 11983428, PMID 16005298, PMID 15866891, PMID 16208375, PMID 16807233, PMID 16766533, PMID 16733527, PMID 16537481, PMID 17905723, PMID 19632184, PMID 19420366, PMID 20418871

Protein: Stromal interaction molecule 1 (gene STIM1, UniProt Q13586, HMDBP08015, locus 11p15.5)